Organism: Homo sapiens
Source: UniProt_location, locational category of intercellular communication

Members (47):
1. , ALPG, ALPI, ALPL, BST1, BST2, CA4, CD160, CD52, CD55, CD59, CEACAM5, CEACAM6, CEACAM7, CEACAM8, CNTN2, CPM, DPEP1, DPEP2, DPEP3, FOLR1, FOLR2, GBP5, GP2, GPC1, GPC2, GPC4, GPC6, ITLN1, IZUMO1R, LSAMP, LY6G6D, LYPD3, MSLN, NCAM1, NEGR1, NT5E, NTM, NTNG2, OPCML, PRNP, TEX101, TFPI, ULBP1, ULBP3, UMOD, VNN1

Category: peripheral